IDH3G (isocitrate dehydrogenase 3 (NAD+) gamma)
Signalling relations curated in SPIKE. Organism: Homo sapiens.

- Interacts with: IDH3B (IP) [PMID 16713569]